# Exocyst, Exoc6 variant
Organism: Mus musculus
Complex Portal accession: CPX-4982
Also called: exocyst complex

Recruited to sites of active exocytosis and membrane expansion, where it mediates the tethering of secretory vesicles to the plasma membrane in preparation for soluble N-ethylmaleimide-sensitive factor (NSF) attachment protein receptor (SNARE)-mediated membrane fusion. The targeting of secretory vesicles to the plasma membrane involves direct interactions of the Exocyst with PI(4,5)P2. In addition, a number of small GTP-binding proteins interact with components of the exocyst and regulate the assembly, localization, and function of this complex. The Exocyst participates in a number of biological processes such as ciliogenesis, migration, autophagy, trafficking and cytokinesis.

Gene Ontology: mitotic cytokinesis (GO:0000281); membrane fission (GO:0090148); exocyst (GO:0000145); phosphatidylinositol-4,5-bisphosphate binding (GO:0005546); vesicle docking involved in exocytosis (GO:0006904); vesicle tethering involved in exocytosis (GO:0090522)

Components:
1. Exoc7 (Exocyst complex component 7, UniProt O35250)
2. Exoc4 (Exocyst complex component 4, UniProt O35382)
3. Exoc5 (Exocyst complex component 5, UniProt Q3TPX4)
4. Exoc3 (Exocyst complex component 3, UniProt Q6KAR6)
5. Exoc8 (Exocyst complex component 8, UniProt Q6PGF7)
6. Exoc6 (Exocyst complex component 6, UniProt Q8R313)
7. Exoc1 (Exocyst complex component 1, UniProt Q8R3S6)
8. Exoc2 (Exocyst complex component 2, UniProt Q9D4H1)

Evidence: biological system reconstruction evidence based on inference from background scientific knowledge used in manual assertion (ECO:0005547)
References: PMID 22420621, PMID 26240175